Pathway figure: Diagram of the DNA Damage and Repair Response Pathway
Paper: The Role of the DNA Damage Response throughout the Papillomavirus Life Cycle. Caleb C. McKinney, et al. Viruses. 2015 May;7(5):2450-2469. PMC4452914, F4
Possible Homo sapiens genes, matched automatically to the figure's text: ATR, PRKDC, ATM

Caption: Diagram of the DNA Damage and Repair Response Pathway. DNA breaks or collapsed replication forks are detected by sensors that mark the site of damage. Three kinase signaling cascades (ATM, ATR, and DNA-PK) regulate and transduce the response to damage. With the help of mediator proteins, transducer and effector proteins transmit and greatly amplify the signal throughout the cell, resulting in a huge influx of factors to repair damage and remodel chromatin. Two major repair pathways, HR and NHEJ, are regulated by the ATM/ATR and DNA-PK pathways, respectively. The nucleus on the left contains an HPV replication focus that mimics a DDR focus. Adapted from [].
